Atrazine degradation

ModelSEED model template for microbial. Each reaction is followed by the functional roles that bring it into a model.

Urea <=> H2O + Cyanamide (rxn00564; conditional)
  requires: cyanamide hydratase (EC 4.2.1.69)
H2O + H+ + N-Isopropylammelide <=> Cyanuric acid + 2-Propanamine (rxn03846; conditional)
2 H2O + Cyanuric acid <=> H+ + H2CO3 + Biuret (rxn03847; conditional)
H2O + Biuret <=> NH3 + Allophanate (rxn03849; conditional)
O2 + 2 Atrazine <=> 2 Acetone + 2 Deisopropylatrazine (rxn03850; conditional)
O2 + 2 Deisopropylatrazine <=> 2 Acetaldehyde + 2 Deisopropyldeethylatrazine (rxn03853; conditional)
O2 + 2 Atrazine <=> 2 Acetaldehyde + 2 Deethylatrazine (rxn03851; conditional)
O2 + 2 Deethylatrazine <=> 2 Acetone + 2 Deisopropyldeethylatrazine (rxn03854; conditional)
H2O + Deisopropyldeethylatrazine <=> NH3 + 2-Chloro-4-hydroxy-6-amino-1,3,5-triazine (rxn03855; gapfilling)
H2O + H+ + Melamine <=> NH3 + Ammeline (rxn04777; gapfilling)
H2O + H+ + Ammeline <=> NH3 + Ammelide (rxn04778; conditional)
H2O + H+ + Ammelide <=> NH3 + Cyanuric acid (rxn04776; conditional)
H2O + H+ + Cyromazine <=> NH3 + N-Cyclopropylammeline (rxn04779; conditional)
H2O + H+ + N-Cyclopropylammeline <=> NH3 + N-Cyclopropylammelide (rxn04780; conditional)
H2O + H+ + N-Cyclopropylammelide <=> Cyanuric acid + Cyclopropylamine (rxn04781; conditional)
H2O + Atrazine <=> H+ + Cl- + Hydroxyatrazine (rxn06933; conditional)
  requires: atrazine chlorohydrolase (EC 3.8.1.8)
H2O + 2-Chloro-4-hydroxy-6-amino-1,3,5-triazine <=> Cl- + Ammelide (rxn07177; conditional)
H2O + H+ + Hydroxyatrazine <=> Ethylamine + N-Isopropylammelide (rxn03845; conditional)
H2O + H+ + 2,4-Dihydroxy-6-(N'-ethyl)amino-1,3,5-triazine <=> Ethylamine + Cyanuric acid (rxn03858; conditional)
H2O + H+ + Deisopropylhydroxyatrazine <=> NH3 + 2,4-Dihydroxy-6-(N'-ethyl)amino-1,3,5-triazine (rxn03859; conditional)
H2O + Deisopropylatrazine <=> H+ + Cl- + Deisopropylhydroxyatrazine (rxn06935; conditional)